# TP53 apoptosis effector
KEGG ortholog K10136
Symbol: PERP

## Pathways
  p53 signaling pathway (map04115)

## Diseases
  Erythrokeratodermia variabilis (H00710)
  Olmsted syndrome (H02517)

## Functional classification
  KEGG Orthology (KO) > Brite Hierarchies > Protein families: signaling and cellular processes > Transporters
  Transporters > Other transporters > Accessory factors involved in transport

## Genes in model organisms
  Homo sapiens (human): PERP
  Mus musculus (house mouse): Perp
  Rattus norvegicus (rat): Perp
  Danio rerio (zebrafish): perp

## Cross-references
  TC: 8.A.16.4.3

## References
  Attardi LD et al. PERP, an apoptosis-associated target of p53, is a novel member of the PMP-22/gas3 family. Genes Dev 14:704-18 (2000)
